Pathway figure: Alternative pathway of AB biogenesis in Alzheimer’s disease
Paper: Circular RNA Encoded Amyloid Beta peptides—A Novel Putative Player in Alzheimer’s Disease. Dingding Mo, et al. Cells. 2020 Oct;9(10):2196. PMC7650678, F5

Caption: The alternative pathway of Aβ biogenesis in Alzheimer’s disease. At the top, exon sequences containing circAβ-a and Aβ peptides (in red) are aligned with the full-length APP gene (not drawn to scale). On the left, linear APP mRNA transcribed from the APP gene locus undergoes the canonical splicing pathway before being translated into full-length APP protein. Proteolytic processing of APP protein generates Aβ peptides (e.g., Aβ40, Aβ42, in red color), which may play causative roles in the AD pathology. On the right, circAβ-a is synthesized by back-splicing of the APP gene. The open reading frame (ORF) is in blue, with the Aβ sequence in red. The presumed translational start codon is depicted by a green arrow and the stop codon by a black bar. Translation of circAβ-a produces Aβ-related peptide (Aβ175), which is further processed to form Aβ peptides.
